MNXR193288: enoyl-[acyl-carrier-protein] reductase (NADPH, Si-specific)

Reaction: a (2E,8S)-8-methyldec-2-enoyl-[acp] + H(+) + NADPH = an (8S)-8-methyldecanoyl-[acyl-carrier protein] + NADP(+)
Mass and charge balanced.
Compounds:
- a (2E,8S)-8-methyldec-2-enoyl-[acp] (MNXM1133930; metacycM:8-Methyl-Dec-2-enoyl-ACPs), C25H43N3O9PS*2, charge -1, SMILES [*]N[C@@H](COP(=O)([O-])OCC(C)(C)[C@@H](O)C(=O)NCCC(=O)NCCSC(=O)/C=C/CCCC[C@@H](C)CC)C([*])=O
- H(+) (MNXM1; mnx:PROTON), H, charge 1, SMILES [H+]
- NADPH (MNXM738702; chebi:57783), C21H26N7O17P3, charge -4, SMILES NC(=O)C1=CN([C@@H]2O[C@H](COP(=O)([O-])OP(=O)([O-])OC[C@H]3O[C@@H](N4C=NC5=C4N=CN=C5N)[C@H](OP(=O)([O-])[O-])[C@@H]3O)[C@@H](O)[C@H]2O)C=CC1
- an (8S)-8-methyldecanoyl-[acyl-carrier protein] (MNXM1133932; metacycM:8-Methyldecanoyl-ACPs), C25H45N3O9PS*2, charge -1, SMILES [*]N[C@@H](COP(=O)([O-])OCC(C)(C)[C@@H](O)C(=O)NCCC(=O)NCCSC(=O)CCCCCC[C@@H](C)CC)C([*])=O
- NADP(+) (MNXM5; chebi:58349), C21H25N7O17P3, charge -3, SMILES NC(=O)C1=CC=C[N+]([C@@H]2O[C@H](COP(=O)([O-])OP(=O)([O-])OC[C@H]3O[C@@H](N4C=NC5=C4N=CN=C5N)[C@H](OP(=O)([O-])[O-])[C@@H]3O)[C@@H](O)[C@H]2O)=C1
EC numbers: 1.3.1.10 (enoyl-[acyl-carrier-protein] reductase (NADPH, Si-specific)); 1.3.1.104 (enoyl-[acyl-carrier-protein] reductase)

The same reaction in each source database:
- MetaCyc RXN-21641: an (8S)-8-methyldecanoyl-[acyl-carrier protein] + NADP+ <= a (2E,8S)-8-methyldec-2-enoyl-[acp] + NADPH + H+
